Ortholog: prolyl endopeptidase-like
KEGG ortholog K22582
Symbol: PREPL
EC: 3.4.21.-

Diseases:
- Congenital myasthenic syndrome (H00770)

Functional classification:
- KEGG Orthology (KO) > Brite Hierarchies > Protein families: metabolism > Peptidases and inhibitors
- Peptidases and inhibitors > Serine peptidases > Family S9: prolyl oligopeptidase family

Genes in model organisms:
- Homo sapiens (human): PREPL
- Mus musculus (house mouse): Prepl
- Rattus norvegicus (rat): Prepl
- Danio rerio (zebrafish): prepl

References:
- Szeltner Z et al. The PREPL A protein, a new member of the prolyl oligopeptidase family, lacking catalytic activity. Cell Mol Life Sci 62:2376-81 (2005) doi:10.1007/s00018-005-5262-5
